Regulatory effect of GPC3 on the Hedgehog signaling pathway
Glypican-3: A New Target for Diagnosis and Treatment of Hepatocellular Carcinoma. Meng Guo, et al. J Cancer. 2020;11(8):2008-2021. PMC7052944, F6
